Vps39 (MGI:MGI:2443189)
GO-CAM causal activity model. Organism: Mus musculus.

Annotated activities:
- Vps39 has protein binding; input Vps18 [physical interaction: PMID 14668490]